Reaction: (R)-2,3-dihydroxy-3-methylpentanoate:NADP+ oxidoreductase (isomerizing)
KEGG reaction R05068

Equation:
(R)-2,3-Dihydroxy-3-methylpentanoate + NADP+ <=> (R)-3-Hydroxy-3-methyl-2-oxopentanoate + NADPH + H+

Compounds:
* NADPH (C00005, C21H30N7O17P3)
* NADP+ (C00006, C21H29N7O17P3)
* H+ (C00080, H)
* (R)-2,3-Dihydroxy-3-methylpentanoate (C06007, C6H12O4)
* (R)-3-Hydroxy-3-methyl-2-oxopentanoate (C14463, C6H10O4)

Substrate-product pairs:
* NADPH / NADP+ (RC00001)
* (R)-2,3-Dihydroxy-3-methylpentanoate / (R)-3-Hydroxy-3-methyl-2-oxopentanoate (RC00726)

Pathways:
* Valine, leucine and isoleucine biosynthesis (map00290)
* Metabolic pathways (map01100)
* Biosynthesis of secondary metabolites (map01110)
* 2-Oxocarboxylic acid metabolism (map01210)
* Biosynthesis of amino acids (map01230)

Modules:
* Valine/isoleucine biosynthesis, pyruvate => valine / 2-oxobutanoate => isoleucine (M00019)
* Isoleucine biosynthesis, threonine => 2-oxobutanoate => isoleucine (M00570)

Enzymes:
* ketol-acid reductoisomerase (NADP+) (EC 1.1.1.86)

Orthologs:
* ketol-acid reductoisomerase (ilvC, K00053): budding yeast ILV5; Arabidopsis AT3G58610; E. coli ilvC
